Fgd1: innate immunity interactions
Curated in InnateDB. Organism: Mus musculus.

Btrc interacts with Fgd1 (physical association). anti tag coimmunoprecipitation, epithelial cell, cervical cancer cell line, PMID 15743413
Cttn interacts with Fgd1 (physical association). anti tag coimmunoprecipitation, PMID 12913069; two hybrid, PMID 12913069; affinity chromatography technology, PMID 12913069; far western blotting, PMID 12913069
Dbnl interacts with Fgd1 (physical association). anti tag coimmunoprecipitation, PMID 12913069; far western blotting, PMID 12913069